Pathway figure: Progressive and evidence‐based integration of CAM in oncology, linking Foundations & Knowledge and the Evidence Map to clinically supervised application within the Clinical Pathway
Paper: Complementary and Alternative Medicine in Oncology: A Concise Review of Utilization, Evidence, and Integration Challenges. Danica Schöneseiffen, et al. Cancer Rep (Hoboken). 2026 Mar;9(3). PMC12966357, F1
Automatic matches of the figure's words to Homo sapiens gene names (unchecked): CALM1, CALM2, CALM3, KRIT1, CAMKMT, SEMA6A, SGSM3

Caption: Progressive and evidence‐based integration of CAM in oncology, linking Foundations & Knowledge and the Evidence Map to clinically supervised application within the Clinical Pathway. This process advances toward sustainable implementation through Systems & Future Directions, ensuring methodological rigor, patient safety, and translational continuity. Source: Figure created by the authors
